A KEGG ortholog group

Pathways:
- Spliceosome (map03040)

Functional classification:
- KEGG Orthology (KO) > Brite Hierarchies > Protein families: genetic information processing > Spliceosome
- Spliceosome > Complex A > U2 snRNP components > U2 snRNP specific factors
- Spliceosome > Complex B > U2 snRNP components > U2 snRNP specific factors
- Spliceosome > Complex C > U2 snRNP components > U2 SnRNP specific factors

Name of this ortholog: splicing factor 3A subunit 3
KEGG ortholog K12827
Symbol: SF3A3, SAP61, PRP9

Genes in model organisms:
- Homo sapiens (human): SF3A3
- Mus musculus (house mouse): Sf3a3
- Drosophila melanogaster (fruit fly): noi
- Caenorhabditis elegans (nematode): prp-9
- Saccharomyces cerevisiae (budding yeast): PRP9
- Arabidopsis thaliana (thale cress): ATO
- Rattus norvegicus (rat): Sf3a3
- Danio rerio (zebrafish): sf3a3
- Schizosaccharomyces pombe (fission yeast): sap61
- Oryza sativa japonica (Japanese rice): 4333915

References:
- Chiara MD et al. Specific protein-protein interactions between the essential mammalian spliceosome-associated proteins SAP 61 and SAP 114. Proc Natl Acad Sci U S A 91:6403-7 (1994) PMID:8022796
